Relations of Homo sapiens LINC00951 in Comparative Toxicogenomics Database, through Pathway Commons

LINC00951 is affected by propanal [PMID 26079696].